Text mining of the figure suggests these Homo sapiens genes: S100A8, S100A9, NLRP3, IL1B, HMGB1, CTNNB1, MMP9

Caption: The role of GSK3β on myocarditis and dilated cardiomyopathy. Coxsackievirus B3 (CVB3) infection induces myocardial expression of S100A8/S100A9 and leads to activation of NLRP3 inflammasom/caspase-1/IL-1β signal pathway. GSK3β cooperates with JNK1 to trigger NLRP3 inflammasom-related myocarditis. Activated M1 macrophages secreting HMGB1 may involve in dilated cardiomyopathy. Propofol inhibits GSK3β by phosphorylation and prevents M1 macrophage polarization. Berberine protects myocytes via AMPK activation or Nrf2 mediated inhibition of M1 macrophages. Berebrine triggers M2 macrophage polarization, MDR1 expression and anti-inflammatory response.
Paper: GSK3 modulation in acute lung injury, myocarditis and polycystic kidney disease-related aneurysm. Wei-Lun Liu, et al. Biochim Biophys Acta Mol Cell Res. 2020 Nov;1867(11):118798-118798. PMC7368652, F2
Pathway figure: GSK3B on myocarditis and dilated cardiomyopathy
